Reaction catalysed:
- uridine(55) in tRNA = pseudouridine(55) in tRNA
Rhea reactions: uridine(55) in tRNA = pseudouridine(55) in tRNA (RHEA:42532)

Swiss-Prot proteins (532 in 518 organisms):
- Acaryochloris marina (strain MBIC 11017): truB (B0CCH1)
- Acholeplasma laidlawii (strain PG-8A): truB (A9NGE6)
- Acidilobus saccharovorans (strain DSM 16705 / JCM 18335 / VKM B-2471 / 345-15): pus10 (D9PZU4)
- Acinetobacter baylyi (strain ATCC 33305 / BD413 / ADP1): truB (Q6F7I5)
- Actinobacillus pleuropneumoniae serotype 5b (strain L20): truB (A3N007)
- Actinobacillus succinogenes (strain ATCC 55618 / DSM 22257 / CCUG 43843 / 130Z): truB (A6VNE2)
- Aeromonas salmonicida (strain A449): truB (A4SJR7)
- Aeropyrum pernix (strain ATCC 700893 / DSM 11879 / JCM 9820 / NBRC 100138 / K1): pus10 (Q9YEN2), truB (Q9YDC3)
- Agrobacterium fabrum (strain C58 / ATCC 33970) (Agrobacterium tumefaciens (strain C58)): truB (Q8UJ53)
- Aliivibrio fischeri (strain ATCC 700601 / ES114) (Vibrio fischeri): truB (Q5E7L3)
- Aliivibrio fischeri (strain MJ11) (Vibrio fischeri): truB (B5FA81)
- Aliivibrio salmonicida (strain LFI1238) (Vibrio salmonicida (strain LFI1238)): truB (B6ENE4)
- Alkaliphilus oremlandii (strain OhILAs) (Clostridium oremlandii (strain OhILAs)): truB (A8MFB1)
- Anaplasma marginale (strain St. Maries): truB (Q5PAY2)
- Anaplasma phagocytophilum (strain HZ): truB (Q2GJV3)
- Aquifex aeolicus (strain VF5): truB (O66922)
- Archaeoglobus fulgidus (strain ATCC 49558 / DSM 4304 / JCM 9628 / NBRC 100126 / VC-16): pus10 (O29113), truB (O30001)
- Aromatoleum aromaticum (strain DSM 19018 / LMG 30748 / EbN1) (Azoarcus sp. (strain EbN1)): truB (Q5NZR9)
- Arthrobacter sp. (strain FB24): truB (A0JUU8)
- Aster yellows witches'-broom phytoplasma (strain AYWB): truB (Q2NIZ2)
- Azoarcus olearius: truB (A1K7B7)
- Bacillus anthracis: truB (P59873)
- Bacillus cereus (strain ATCC 10987 / NRS 248): truB (Q732R2)
- Bacillus cereus (strain ATCC 14579 / DSM 31 / CCUG 7414 / JCM 2152 / NBRC 15305 / NCIMB 9373 / NCTC 2599 / NRRL B-3711): truB (Q812X9)
- Bacillus cereus (strain ZK / E33L): truB (Q636L6)
- Bacillus cytotoxicus (strain DSM 22905 / CIP 110041 / 391-98 / NVH 391-98): truB (A7GRE0)
- Bacillus licheniformis (strain ATCC 14580 / DSM 13 / JCM 2505 / CCUG 7422 / NBRC 12200 / NCIMB 9375 / NCTC 10341 / NRRL NRS-1264 / Gibson 46): truB (Q65JH8)
- Bacillus pumilus (strain SAFR-032): truB (A8FDD4)
- Bacillus subtilis (strain 168): truB (P32732)
- Bacillus thuringiensis (strain Al Hakam): truB (A0RHI1)
- Bacillus thuringiensis subsp. konkukian (strain 97-27): truB (Q6HF05)
- Bacillus velezensis (strain DSM 23117 / BGSC 10A6 / LMG 26770 / FZB42) (Bacillus amyloliquefaciens subsp. plantarum): truB (A7Z4T7)
- Bacteroides fragilis (strain ATCC 25285 / DSM 2151 / CCUG 4856 / JCM 11019 / LMG 10263 / NCTC 9343 / Onslow / VPI 2553 / EN-2): truB (Q5LJ29)
- Bacteroides fragilis (strain YCH46): truB (Q650L8)
- Bacteroides thetaiotaomicron (strain ATCC 29148 / DSM 2079 / JCM 5827 / CCUG 10774 / NCTC 10582 / VPI-5482 / E50): truB (Q8A2U2)
- Bartonella bacilliformis (strain ATCC 35685 / KC583 / Herrer 020/F12,63): truB (A1UU52)
- Bartonella henselae (strain ATCC 49882 / DSM 28221 / CCUG 30454 / Houston 1) (Rochalimaea henselae): truB (Q6G5F5)
- Bartonella quintana (strain Toulouse) (Rochalimaea quintana): truB (Q6G0P4)
- Bartonella tribocorum (strain DSM 28219 / CCUG 45778 / CIP 105476 / IBS 506): truB (A9IMS8)
- Baumannia cicadellinicola subsp. Homalodisca coagulata: truB (Q1LSL0)
- Bdellovibrio bacteriovorus (strain ATCC 15356 / DSM 50701 / NCIMB 9529 / HD100): truB (Q6MMS4)
- Bifidobacterium longum (strain DJO10A): truB (B3DQF2)
- Bifidobacterium longum (strain NCC 2705): truB (Q8CY45)
- Bifidobacterium longum subsp. infantis (strain ATCC 15697 / DSM 20088 / JCM 1222 / NCTC 11817 / S12): truB (B7GNA1)
- Blochmanniella floridana: truB (P59877)
- Blochmanniella pennsylvanica (strain BPEN): truB (Q493T5)
- Bordetella avium (strain 197N): truB (Q2KXZ0)
- Bordetella bronchiseptica (strain ATCC BAA-588 / NCTC 13252 / RB50) (Alcaligenes bronchisepticus): truB (P65853)
- Bordetella parapertussis (strain 12822 / ATCC BAA-587 / NCTC 13253): truB (P59874)
- Bordetella pertussis (strain Tohama I / ATCC BAA-589 / NCTC 13251): truB (P65852)
- Borrelia garinii subsp. bavariensis (strain ATCC BAA-2496 / DSM 23469 / PBi) (Borreliella bavariensis): truB (Q65ZX0)
- Borreliella afzelii (strain PKo) (Borrelia afzelii): truB (Q0SM48)
- Borreliella burgdorferi (strain ATCC 35210 / DSM 4680 / CIP 102532 / B31) (Borrelia burgdorferi): truB (O51743)
- Borreliella burgdorferi (strain ZS7) (Borrelia burgdorferi): truB (B7J0P9)
- Bradyrhizobium diazoefficiens (strain JCM 10833 / BCRC 13528 / IAM 13628 / NBRC 14792 / USDA 110): truB (Q89WB1)
- Brucella abortus (strain 2308): truB (Q2YQR5)
- Brucella abortus biovar 1 (strain 9-941): truB (Q57A98)
- Brucella anthropi (strain ATCC 49188 / DSM 6882 / CCUG 24695 / JCM 21032 / LMG 3331 / NBRC 15819 / NCTC 12168 / Alc 37) (Ochrobactrum anthropi): truB (A6WWW3)
- Brucella canis (strain ATCC 23365 / NCTC 10854 / RM-666): truB (A9M9Z6)
- Brucella melitensis biotype 1 (strain ATCC 23456 / CCUG 17765 / NCTC 10094 / 16M): truB (Q8YEB5)
- Brucella ovis (strain ATCC 25840 / 63/290 / NCTC 10512): truB (A5VTB4)
- Brucella suis (strain ATCC 23445 / NCTC 10510): truB (B0CK13)
- Brucella suis biovar 1 (strain 1330): truB (P59876)
- Buchnera aphidicola subsp. Acyrthosiphon pisum (strain APS) (Acyrthosiphon pisum symbiotic bacterium): truB (P57456)
- Buchnera aphidicola subsp. Baizongia pistaciae (strain Bp): truB (Q89AF6)
- Buchnera aphidicola subsp. Schizaphis graminum (strain Sg): truB (Q8K9H3)
- Burkholderia lata (strain ATCC 17760 / DSM 23089 / LMG 22485 / NCIMB 9086 / R18194 / 383): truB (Q39H28)
- Burkholderia mallei (strain ATCC 23344): truB (Q62KL1)
- Burkholderia mallei (strain NCTC 10247): truB (A3MJW6)
- Burkholderia pseudomallei (strain 1106a): truB (A3NUL2)
- Burkholderia pseudomallei (strain 1710b): truB (Q3JSY7)
- Burkholderia pseudomallei (strain 668): truB (A3N8W0)
- Burkholderia pseudomallei (strain K96243): truB (Q63TQ0)
- Caldanaerobacter subterraneus subsp. tengcongensis (strain DSM 15242 / JCM 11007 / NBRC 100824 / MB4) (Thermoanaerobacter tengcongensis): truB (Q8RA40)
- Caldicellulosiruptor saccharolyticus (strain ATCC 43494 / DSM 8903 / Tp8T 6331): truB (A4XL67)
- Caldivirga maquilingensis (strain ATCC 700844 / DSM 13496 / JCM 10307 / IC-167): pus10 (A8MDD0)
- Campylobacter concisus (strain 13826): truB (A7ZE50)
- Campylobacter curvus (strain 525.92): truB (A7GZ93)
- Campylobacter jejuni (strain RM1221): truB (Q5HU02)
- Campylobacter jejuni subsp. doylei (strain ATCC BAA-1458 / RM4099 / 269.97): truB (A7H2Q5)
- Campylobacter jejuni subsp. jejuni serotype O:2 (strain ATCC 700819 / NCTC 11168): truB (Q9PNJ2)
- Campylobacter jejuni subsp. jejuni serotype O:23/36 (strain 81-176): truB (A1W089)
- Campylobacter jejuni subsp. jejuni serotype O:6 (strain 81116 / NCTC 11828): truB (A8FMF5)
- Carboxydothermus hydrogenoformans (strain ATCC BAA-161 / DSM 6008 / Z-2901): truB (Q3ABA1)
- Caulobacter sp. (strain K31): truB (B0T173)
- Caulobacter vibrioides (strain ATCC 19089 / CIP 103742 / CB 15) (Caulobacter crescentus): truB (P58063)
- Cenarchaeum symbiosum (strain A): pus10 (A0RUP0)
- Cereibacter sphaeroides (strain ATCC 17023 / DSM 158 / JCM 6121 / CCUG 31486 / LMG 2827 / NBRC 12203 / NCIMB 8253 / ATH 2.4.1.) (Rhodobacter sphaeroides): truB (Q3IYU1)
- Cereibacter sphaeroides (strain ATCC 17025 / ATH 2.4.3) (Rhodobacter sphaeroides): truB (A4WWP4)
- Cereibacter sphaeroides (strain ATCC 17029 / ATH 2.4.9) (Rhodobacter sphaeroides): truB (A3PNF6)
- Chelativorans sp. (strain BNC1): truB (Q11BC6)
- Chlamydia abortus (strain DSM 27085 / S26/3) (Chlamydophila abortus): truB (Q5L629)
- Chlamydia felis (strain Fe/C-56) (Chlamydophila felis): truB (Q254H2)
- Chlamydia muridarum (strain MoPn / Nigg): truB (Q9PKU2)
- Chlamydia pneumoniae (Chlamydophila pneumoniae): truB (Q9Z8L9)
- Chlamydia trachomatis serovar D (strain ATCC VR-885 / DSM 19411 / UW-3/Cx): truB (O84096)
- Chlamydia trachomatis serovar L2 (strain ATCC VR-902B / DSM 19102 / 434/Bu): truB (B0B9K2)
- Chlamydia trachomatis serovar L2b (strain UCH-1/proctitis): truB (B0BB81)
- Chlorobaculum tepidum (strain ATCC 49652 / DSM 12025 / NBRC 103806 / TLS) (Chlorobium tepidum): truB (Q8KFS9)
- Chlorobium chlorochromatii (strain CaD3): truB (Q3AQK9)
- Chlorobium luteolum (strain DSM 273 / BCRC 81028 / 2530) (Pelodictyon luteolum): truB (Q3B200)
- Chlorobium phaeovibrioides (strain DSM 265 / 1930) (Prosthecochloris vibrioformis (strain DSM 265)): truB (A4SGG0)
- Chloroherpeton thalassium (strain ATCC 35110 / GB-78): truB (B3QZ05)
- Chromobacterium violaceum (strain ATCC 12472 / DSM 30191 / JCM 1249 / CCUG 213 / NBRC 12614 / NCIMB 9131 / NCTC 9757 / MK): truB (Q7MBF7)
- Chromohalobacter israelensis (strain ATCC BAA-138 / DSM 3043 / CIP 106854 / NCIMB 13768 / 1H11) (Chromohalobacter salexigens): truB (Q1QSZ2)
- Citrobacter koseri (strain ATCC BAA-895 / CDC 4225-83 / SGSC4696): truB (A8AQ55)
- Clostridioides difficile (strain 630) (Peptoclostridium difficile): truB (Q18BH7)
- Clostridium acetobutylicum (strain ATCC 824 / DSM 792 / JCM 1419 / IAM 19013 / LMG 5710 / NBRC 13948 / NRRL B-527 / VKM B-1787 / 2291 / W): truB (Q97I48)
- Clostridium botulinum (strain Langeland / NCTC 10281 / Type F): truB (A7GG03)
- Clostridium kluyveri (strain ATCC 8527 / DSM 555 / NBRC 12016 / NCIMB 10680 / K1): truB (A5N845)
- Clostridium novyi (strain NT): truB (A0Q0Q4)
- Clostridium perfringens (strain 13 / Type A): truB (Q8XJS1)
- Clostridium perfringens (strain ATCC 13124 / DSM 756 / JCM 1290 / NCIMB 6125 / NCTC 8237 / Type A): truB (Q0TPS0)
- Clostridium perfringens (strain SM101 / Type A): truB (Q0SSD7)
- Clostridium tetani (strain Massachusetts / E88): truB (Q895J5)
- Colwellia psychrerythraea (strain 34H / ATCC BAA-681) (Vibrio psychroerythus): truB (Q482T7)
- Corynebacterium aurimucosum (strain ATCC 700975 / DSM 44827 / CIP 107346 / CN-1) (Corynebacterium nigricans): truB (C3PH13)
- Corynebacterium diphtheriae (strain ATCC 700971 / NCTC 13129 / Biotype gravis): truB (P60343)
- Corynebacterium efficiens (strain DSM 44549 / YS-314 / AJ 12310 / JCM 11189 / NBRC 100395): truB (Q8FPB3)
- Corynebacterium glutamicum (strain ATCC 13032 / DSM 20300 / JCM 1318 / BCRC 11384 / CCUG 27702 / LMG 3730 / NBRC 12168 / NCIMB 10025 / NRRL B-2784 / 534): truB (Q8NP46)
- Corynebacterium glutamicum (strain R): truB (A4QEY6)
- Corynebacterium jeikeium (strain K411): truB (Q4JV56)
- Coxiella burnetii (strain Dugway 5J108-111): truB (A9KBM3)
- Coxiella burnetii (strain RSA 331 / Henzerling II): truB (A9N8V4)
- Coxiella burnetii (strain RSA 493 / Nine Mile phase I): truB (Q4AAX7)
- Cronobacter sakazakii (strain ATCC BAA-894) (Enterobacter sakazakii): truB (A7MQD9)
- Cupriavidus metallidurans (strain ATCC 43123 / DSM 2839 / NBRC 102507 / CH34) (Ralstonia metallidurans): truB (Q1LLR8)
- Cupriavidus pinatubonensis (strain JMP 134 / LMG 1197) (Cupriavidus necator (strain JMP 134)): truB (Q46ZP3)
- Cupriavidus taiwanensis (strain DSM 17343 / BCRC 17206 / CCUG 44338 / CIP 107171 / LMG 19424 / R1) (Ralstonia taiwanensis (strain LMG 19424)): truB (B3R1E2)
- Cutibacterium acnes (strain DSM 16379 / KPA171202) (Propionibacterium acnes): truB (Q6A7P0)
- Dechloromonas aromatica (strain RCB): truB (Q47D96)
- Dehalococcoides mccartyi (strain ATCC BAA-2100 / JCM 16839 / KCTC 5957 / BAV1): truB (A5FQR4)
- Dehalococcoides mccartyi (strain ATCC BAA-2266 / KCTC 15142 / 195) (Dehalococcoides ethenogenes (strain 195)): truB (Q3Z7U5)
- Dehalococcoides mccartyi (strain CBDB1): truB (Q3ZXU5)
- Deinococcus deserti (strain DSM 17065 / CIP 109153 / LMG 22923 / VCD115): truB (C1D1L3)
- Deinococcus geothermalis (strain DSM 11300 / CIP 105573 / AG-3a): truB (Q1J0C1)
- Deinococcus radiodurans (strain ATCC 13939 / DSM 20539 / JCM 16871 / CCUG 27074 / LMG 4051 / NBRC 15346 / NCIMB 9279 / VKM B-1422 / R1): truB (Q9RUQ9)
- Desulfotalea psychrophila (strain LSv54 / DSM 12343): truB (Q6AJY7)
- Dinoroseobacter shibae (strain DSM 16493 / NCIMB 14021 / DFL 12): truB (A8LL26)
- Drosophila melanogaster (Fruit fly): Pus10 (Q9VPK7)
- Ectopseudomonas mendocina (strain ymp) (Pseudomonas mendocina): truB (A4XYD8)
- Ehrlichia canis (strain Jake): truB (Q3YSC6)
- Ehrlichia chaffeensis (strain ATCC CRL-10679 / Arkansas): truB (Q2GGA2)
- Ehrlichia ruminantium (strain Gardel): truB (Q5FHK7)
- Ehrlichia ruminantium (strain Welgevonden): truB (Q5HBH8)
- Endomicrobium trichonymphae: truB (B1GZN9)
- Enterobacter sp. (strain 638): truB (A4WEY1)
- Escherichia coli (strain ATCC 8739 / DSM 1576 / NBRC 3972 / NCIMB 8545 / WDCM 00012 / Crooks): truB (B1IQV5)
- Escherichia coli (strain K12): truB (P60340)
- Escherichia coli (strain UTI89 / UPEC): truB (Q1R6H2)
- Escherichia coli O139:H28 (strain E24377A / ETEC): truB (A7ZS63)
- Escherichia coli O157:H7: truB (P60342)
- Escherichia coli O1:K1 / APEC: truB (A1AG71)
- Escherichia coli O6:H1 (strain CFT073 / ATCC 700928 / UPEC): truB (P60341)
- Escherichia coli O6:K15:H31 (strain 536 / UPEC): truB (Q0TCU3)
- Escherichia coli O9:H4 (strain HS): truB (A8A4Y2)
- Flavobacterium johnsoniae (strain ATCC 17061 / DSM 2064 / JCM 8514 / BCRC 14874 / CCUG 350202 / NBRC 14942 / NCIMB 11054 / UW101) (Cytophaga johnsonae): truB (Q9RB36)
- Francisella philomiragia subsp. philomiragia (strain ATCC 25017 / CCUG 19701 / FSC 153 / O#319-036): truB (B0TXH9)
- Francisella tularensis subsp. holarctica (strain FTNF002-00 / FTA): truB (A7NAR1)
- Francisella tularensis subsp. holarctica (strain LVS): truB (Q2A4N1)
- Francisella tularensis subsp. holarctica (strain OSU18): truB (Q0BN06)
- Francisella tularensis subsp. novicida (strain ATCC 15482 / CCUG 33449 / U112): truB (A0Q7W5)
- Francisella tularensis subsp. tularensis (strain FSC 198): truB (Q14G67)
- Francisella tularensis subsp. tularensis (strain SCHU S4 / Schu 4): truB (Q5NER4)
- Francisella tularensis subsp. tularensis (strain WY96-3418): truB (A4IWL0)
- Fusobacterium nucleatum subsp. nucleatum (strain ATCC 25586 / DSM 15643 / BCRC 10681 / CIP 101130 / JCM 8532 / KCTC 2640 / LMG 13131 / VPI 4355): truB (Q8R5X8)
- Geobacillus kaustophilus (strain HTA426): truB (Q5L0I5)
- Geobacillus thermodenitrificans (strain NG80-2): truB (A4IME0)
- Geobacter metallireducens (strain ATCC 53774 / DSM 7210 / GS-15): truB (Q39VA3)
- Geobacter sulfurreducens (strain ATCC 51573 / DSM 12127 / PCA): truB (P60344)
- Geotalea uraniireducens (strain Rf4) (Geobacter uraniireducens): truB (A5GF89)
- Gloeobacter violaceus (strain ATCC 29082 / PCC 7421): truB (Q7MBB8)
- Gloeothece citriformis (strain PCC 7424) (Cyanothece sp. (strain PCC 7424)): truB (B7KGX7)
- Gluconacetobacter diazotrophicus (strain ATCC 49037 / DSM 5601 / CCUG 37298 / CIP 103539 / LMG 7603 / PAl5): truB (A9HF26)
- Gluconobacter oxydans (strain 621H) (Gluconobacter suboxydans): truB (Q5FQM1)
- Haemophilus ducreyi (strain 35000HP / ATCC 700724): truB (P59878)
- Haemophilus influenzae (strain 86-028NP): truB (Q4QK43)
- Haemophilus influenzae (strain ATCC 51907 / DSM 11121 / KW20 / Rd): truB (P45142)
- Haemophilus influenzae (strain PittEE): truB (A5UBU2)
- Haemophilus influenzae (strain PittGG): truB (A5UF28)
- Hahella chejuensis (strain KCTC 2396): truB (Q2SML1)
- Halalkalibacterium halodurans (strain ATCC BAA-125 / DSM 18197 / FERM 7344 / JCM 9153 / C-125) (Bacillus halodurans): truB (Q9KA80)
- Haloarcula marismortui (strain ATCC 43049 / DSM 3752 / JCM 8966 / VKM B-1809) (Halobacterium marismortui): truB (Q5UXH1)
- Halobacterium salinarum (strain ATCC 29341 / DSM 671 / R1): truB (B0R686)
- Halobacterium salinarum (strain ATCC 700922 / JCM 11081 / NRC-1) (Halobacterium halobium): truB (Q9HPA4)
- Halorhodospira halophila (strain DSM 244 / SL1) (Ectothiorhodospira halophila (strain DSM 244 / SL1)): truB (A1WXU9)
- Halorubrum lacusprofundi (strain ATCC 49239 / DSM 5036 / JCM 8891 / ACAM 34): pus10 (B9LQ94)
- Hamiltonella defensa subsp. Acyrthosiphon pisum (strain 5AT): truB (C4K3E8)
- Helicobacter hepaticus (strain ATCC 51449 / 3B1): truB (Q7U330)
- Heliobacterium mobile (Heliobacillus mobilis): truB (Q8GB99)
- Heliobacterium modesticaldum (strain ATCC 51547 / Ice1): truB (B0THR7)
- Histophilus somni (strain 129Pt) (Haemophilus somnus): truB (Q0I3P3)
- Histophilus somni (strain 2336) (Haemophilus somnus): truB (B0UU15)
- Homo sapiens (Human): PUS10 (Q3MIT2), TRUB1 (Q8WWH5), TRUB2 (O95900)
- Hydrogenovibrio crunogenus (strain DSM 25203 / XCL-2) (Thiomicrospira crunogena): truB (Q31GK3)
- Idiomarina loihiensis (strain ATCC BAA-735 / DSM 15497 / L2-TR): truB (Q5QTZ0)
- Ignisphaera aggregans (strain DSM 17230 / JCM 13409 / AQ1.S1): pus10 (E0SNQ8)
- Jannaschia sp. (strain CCS1): truB (Q28K11)
- Klebsiella pneumoniae subsp. pneumoniae (strain ATCC 700721 / MGH 78578): truB (A6TEI5)
- Korarchaeum cryptofilum (strain OPF8): pus10 (B1L7A7), truB (B1L793)
- Lachnoclostridium phytofermentans (strain ATCC 700394 / DSM 18823 / ISDg) (Clostridium phytofermentans): truB (A9KNW1)
- Lacticaseibacillus casei (strain BL23) (Lactobacillus casei): truB (B3WER2)
- Lacticaseibacillus paracasei (strain ATCC 334 / BCRC 17002 / CCUG 31169 / CIP 107868 / KCTC 3260 / NRRL B-441) (Lactobacillus paracasei): truB (Q038M8)
- Lactiplantibacillus plantarum (strain ATCC BAA-793 / NCIMB 8826 / WCFS1) (Lactobacillus plantarum): truB (Q88VL5)
- Lactobacillus acidophilus (strain ATCC 700396 / NCK56 / N2 / NCFM): truB (Q5FJN8)
- Lactobacillus delbrueckii subsp. bulgaricus (strain ATCC 11842 / DSM 20081 / BCRC 10696 / JCM 1002 / NBRC 13953 / NCIMB 11778 / NCTC 12712 / WDCM 00102 / Lb 14): truB (Q1G9Q1)
- Lactobacillus delbrueckii subsp. bulgaricus (strain ATCC BAA-365 / Lb-18): truB (Q049V7)
- Lactobacillus gasseri (strain ATCC 33323 / DSM 20243 / BCRC 14619 / CIP 102991 / JCM 1131 / KCTC 3163 / NCIMB 11718 / NCTC 13722 / AM63): truB (Q044B5)
- Lactobacillus johnsonii (strain CNCM I-12250 / La1 / NCC 533): truB (Q74IT0)
- Lactococcus lactis subsp. cremoris (strain MG1363): truB (A2RL47)
- Lactococcus lactis subsp. cremoris (strain SK11): truB (Q02Z55)
- Lactococcus lactis subsp. lactis (strain IL1403) (Streptococcus lactis): truB (Q9CGH0)
- Latilactobacillus sakei subsp. sakei (strain 23K) (Lactobacillus sakei subsp. sakei): truB (Q38W87)
- Legionella pneumophila (strain Corby): truB (A5IHU5)
- Legionella pneumophila (strain Lens): truB (Q5WT38)
- Legionella pneumophila (strain Paris): truB (Q5X1C5)
- Legionella pneumophila subsp. pneumophila (strain Philadelphia 1 / ATCC 33152 / DSM 7513): truB (Q5ZRV6)
- Leifsonia xyli subsp. xyli (strain CTCB07): truB (Q6AG41)
- Leptospira interrogans serogroup Icterohaemorrhagiae serovar Lai (strain 56601): truB (Q8CXU1)
- Leptospira interrogans serogroup Icterohaemorrhagiae serovar copenhageni (strain Fiocruz L1-130): truB (Q72NX5)
- Levilactobacillus brevis (strain ATCC 367 / BCRC 12310 / CIP 105137 / JCM 1170 / LMG 11437 / NCIMB 947 / NCTC 947) (Lactobacillus brevis): truB (Q03QT7)
- Ligilactobacillus salivarius (strain UCC118) (Lactobacillus salivarius): truB (Q1WUF2)
- Limosilactobacillus reuteri (strain DSM 20016) (Lactobacillus reuteri): truB (A5VJE2)
- Listeria innocua serovar 6a (strain ATCC BAA-680 / CLIP 11262): truB (Q92C26)
- Listeria monocytogenes serotype 4b (strain F2365): truB (Q71ZZ4)
- Listeria monocytogenes serovar 1/2a (strain ATCC BAA-679 / EGD-e): truB (Q8Y7F3)
- Listeria welshimeri serovar 6b (strain ATCC 35897 / DSM 20650 / CCUG 15529 / CIP 8149 / NCTC 11857 / SLCC 5334 / V8): truB (A0AIC9)
- Malacoplasma penetrans (strain HF-2) (Mycoplasma penetrans): truB (Q8CXQ2)
- Mannheimia succiniciproducens (strain KCTC 0769BP / MBEL55E): truB (Q65SL2)
- Maricaulis maris (strain MCS10) (Caulobacter maris): truB (Q0AK64)
- Marinobacter nauticus (strain ATCC 700491 / DSM 11845 / VT8) (Marinobacter aquaeolei): truB (A1U5Z8)
- Marinomonas sp. (strain MWYL1): truB (A6VU31)
- Mesomycoplasma hyopneumoniae (strain 232) (Mycoplasma hyopneumoniae): truB (Q601U7)
- Mesoplasma florum (strain ATCC 33453 / NBRC 100688 / NCTC 11704 / L1) (Acholeplasma florum): truB (Q6F1I4)
- Mesorhizobium japonicum (strain LMG 29417 / CECT 9101 / MAFF 303099) (Mesorhizobium loti (strain MAFF 303099)): truB (Q98BI6)
- Methanocaldococcus jannaschii (strain ATCC 43067 / DSM 2661 / JAL-1 / JCM 10045 / NBRC 100440) (Methanococcus jannaschii): pus10 (Q60346), truB (Q57612)
- Methanococcus aeolicus (strain ATCC BAA-1280 / DSM 17508 / OCM 812 / Nankai-3): truB (A6UWC6)
- Methanococcus maripaludis (strain C5 / ATCC BAA-1333): truB (A4G0N3)
- Methanococcus maripaludis (strain C6 / ATCC BAA-1332): truB (A9A8X7)
- Methanococcus maripaludis (strain C7 / ATCC BAA-1331): truB (A6VHV2)
- Methanococcus maripaludis (strain DSM 14266 / JCM 13030 / NBRC 101832 / S2 / LL): truB (Q6LWM3)
- Methanococcus voltae (strain ATCC BAA-1334 / A3): pus10 (D7DQH5)
- Methanopyrus kandleri (strain AV19 / DSM 6324 / JCM 9639 / NBRC 100938): pus10 (Q8TUV7), truB (Q8TZ08)
- Methanosarcina acetivorans (strain ATCC 35395 / DSM 2834 / JCM 12185 / C2A): truB (Q8TRR5)
- Methanosarcina barkeri (strain Fusaro / DSM 804): truB (Q46GC3)
- Methanosarcina mazei (strain ATCC BAA-159 / DSM 3647 / Goe1 / Go1 / JCM 11833 / OCM 88) (Methanosarcina frisia): truB (Q8PV20)

This is EC 5.4.99.25, tRNA pseudouridine(55) synthase.
Other names: Psi(55) synthase; Psi(55) tRNA pseudouridine synthase; tRNA pseudouridine 55 synthase; tRNA Psi(55) synthase
Class: Isomerases (EC 5.-.-.-) > Intramolecular transferases (EC 5.4.-.-) > Transferring other groups (EC 5.4.99.-)
Comments:
- Pseudourine synthase TruB from Escherichia coli specifically modifies uridine(55) in tRNA molecules.
- The bifunctional archaeal enzyme also catalyzes the pseudouridylation of uridine(54).
- It is not known whether the enzyme from Escherichia coli can also act on position 54 in vitro, since this position is occupied in E.coli tRNAs by thymine. (part 1 of 2)
